MiR-942-3p as a Potential Prognostic Marker of Gastric Cancer Associated with AR and MAPK/ERK Signaling Pathway
MiR-942-3p as a Potential Prognostic Marker of Gastric Cancer Associated with AR and MAPK/ERK Signaling Pathway. Wenjia Liu, et al. Curr Issues Mol Biol. 2022 Sep;44(9):3835-3848. PMC9498168, F10

AR working mechanism. DHT: 5α-dihydrotestosterone; HSPs: heat shock proteins; TFs: transcription factors; RNA pol II: RNA polymerase II.

Candidate Homo sapiens genes, from OCR of the figure and alias matching: AR, HSP90B2P, ERVW-4, CRISP1, RERE, MANF, ARFRP1
